terbacil
Homo sapiens, Comparative Toxicogenomics Database, MeSH C011362

Terbacil affects the activity of protein:
- PDE4A, PDE5A (PMID 21251949)
